Reaction: 14-methyl-3-hydroxy-pentadecanoyl-ACP (MNXM1091617) = 14-methyl-trans-pentadec-2-enoyl-ACP (MNXM1091623) + H2O (WATER)
Not balanced or not checked.
Compounds:
- 14-methyl-3-hydroxy-pentadecanoyl-ACP (MNXM1091617; biggM:14m3hpACP)
- 14-methyl-trans-pentadec-2-enoyl-ACP (MNXM1091623; biggM:14mtp2eACP)
- H2O (WATER; mnx:WATER), H2O, charge 0, SMILES [H]O[H]

The same reaction in each source database:
- BiGG: H2O H2O + 14-methyl-trans-pentadec-2-enoyl-ACP = 14-methyl-3-hydroxy-pentadecanoyl-ACP

Names: 14-methyl-3-hydroxy-pentadecanoyl-ACP hydro-lyase

Source identifiers: BiGG 14M3HPAHL
MetaNetX MNXR153800
